Reaction: D-alpha-phenylglycine + methanol = D-Phenylglycine methyl ester + H2O
Mass and charge balanced.
Compounds:
- D-alpha-phenylglycine (MNXM1371218; chebi:77399), C8H9NO2, charge 0, SMILES [NH3+][C@@H](C(=O)[O-])C1=CC=CC=C1
- methanol (MNXM729799; chebi:17790), CH4O, charge 0, SMILES [H]OC([H])([H])[H]
- D-Phenylglycine methyl ester (MNXM167576; sabiorkM:23229), C9H11NO2, charge 0, SMILES COC(=O)CNC1=CC=CC=C1
- H2O (WATER; mnx:WATER), H2O, charge 0, SMILES [H]O[H]

The same reaction in each source database:
- SABIO-RK: H2O + D-Phenylglycine methyl ester = Methanol + D-Phenylglycine

Names: penicillin amidase
EC numbers: 3.5.1.11 (penicillin amidase)
Source identifiers: SABIO-RK 8123
MetaNetX MNXR133701
